Receptor: GLRB
Organism: Homo sapiens
Protein name: Glycine receptor subunit beta

Ligands in cell-cell communication lists:
1. Glycine: listed by MEBOCOST, MetaLinksDB; metabolite receptor; metabolite activation; score 939
2. Taurine: listed by MEBOCOST, MetaLinksDB; metabolite receptor; metabolite activation; score 829
3. Gly (made or released through SHMT1+SHMT2+SLC32A1): listed by NeuronChatDB; Neurotransmitter
4. Zinc: listed by MEBOCOST; metabolite receptor
5. beta-Alanine: listed by MetaLinksDB; metabolite activation; score 819